Reaction class: C1x-C2x:*-*:C2y+N1y-C2y+N2y; N1y-N2y:*-*:C1x+C1x+C1y-C1x+C2x+C1y
KEGG reaction class RC01598 (atom-type changes at the reaction centre, the different atoms and the matched atoms)

[Substrate-product pairs]
  (19E)-Geissoschizine / 4,21-Dehydrogeissoschizine

[Reactions]
  (19E)-Geissoschizine + NADP+ <=> 4,21-Dehydrogeissoschizine + NADPH (R03860)

[Pathways]
  Indole alkaloid biosynthesis (rn00901)
  Metabolic pathways (rn01100)
  Biosynthesis of secondary metabolites (rn01110)

[Orthologs]
  geissoschizine synthase [EC:1.3.1.36] (K23493)
